Organism: Mus musculus
Source: CORUM 5.0

Subunits:
- Abcc8
- Ank2
- Kcnj11

Complex: Ank2-Kcnj11-Abcc8 complex